Organism: Pelobacter propionicus (strain DSM 2379 / NBRC 103807 / OttBd1)

Sub-pathway: deamido-NAD(+) from nicotinate D-ribonucleotide
Step 1 of 1: Probable nicotinate-nucleotide adenylyltransferase, gene nadD (Ppro_3614), UniProt A1AV35, EC 2.7.7.18
  nicotinate beta-D-ribonucleotide + ATP + H(+) = deamido-NAD(+) + diphosphate [RHEA:22860]
  Function: Catalyzes the reversible adenylation of nicotinate mononucleotide (NaMN) to nicotinic acid adenine dinucleotide (NaAD).
  Evidence for the pathway: by sequence model

Sub-pathway: quinolinate from iminoaspartate
Step 1 of 1: Quinolinate synthase, gene nadA (Ppro_3573), UniProt A1AUZ4, EC 2.5.1.72
  iminosuccinate + dihydroxyacetone phosphate => quinolinate + phosphate + 2 H2O + H(+) [RHEA:25888]
  Cofactors: [4Fe-4S] cluster
  Location: Cytoplasm
  Evidence for the pathway: by sequence model

Pathway: NAD(+) biosynthesis (cofactor biosynthesis) in Pelobacter propionicus (strain DSM 2379 / NBRC 103807 / OttBd1).
